Defective membrane repair and muscle inflammation
Muscle membrane repair and inflammatory attack in dysferlinopathy. Renzhi Han. Skelet Muscle. 2011;1:10-10. PMC3156633, F2

Defective membrane repair and muscle inflammation. Plasma membrane damage to dysferlin-deficient muscle fibers with compromised membrane repair causes a prolonged release of "danger" molecules, such as heat shock proteins (HSPs), high mobility group box 1 (HMGB1), ATP and uric acids. These "danger" molecules are recognized by receptors on leukocytes and the muscle fibers, stimulating generation of proinflammatory cytokines such as IL-1β. Other molecules that are exposed or released from the damaged cells activate the complement system, followed by the generation of proinflammation mediators (for example C3a, C5a) and opsonizing C3b. The proinflammatory mediators can trigger the production of proinflammatory cytokines from host cells and make the local vascular endothelium "leaky", thus attracting migration of neutrophils and monocytes. C3b binds to the negatively-charged sarcolemma, stimulating phagocytosis. These molecular and cellular responses cause more severe muscle damage and necrosis, leading to further release of the "danger" molecules and extensive muscle inflammation. The complement system and the inflammatory signaling pathway thus become attractive therapeutic targets for the treatment of dysferlinopathy.

Candidate Homo sapiens genes, from OCR of the figure and alias matching: IL1B, ITPRIP, P2RX7
